Pla2g12a (MGI:MGI:1913600)
GO-CAM causal activity model. Organism: Mus musculus.

Annotated activities:
- Pla2g12a has A2-type glycerophospholipase activity [direct assay: PMID 11278438]
- Pla2g12a acts causally upstream of or within lipid catabolic process [curator inference: PMID 11278438]
Other statements:
- Pla2g12a (located in Golgi apparatus) [direct assay: PMID 11278438]
- Pla2g12a (located in endoplasmic reticulum) [direct assay: PMID 11278438]
- Pla2g12a (located in intracellular anatomical structure) [direct assay: PMID 11278438]